Organism: Homo sapiens
Source: PhosphoSitePlus regulatory sites

Modified sites with a known effect (1):
- S144 phosphorylation: QSPQIRAsPSPQPSS | function: molecular association, regulation | process: cell cycle regulation; cytoskeletal reorganization | protein binding: TUBB1 (induced); TUBA1A (induced) | PMID 31409757

Protein: EML4 (EMAP like 4)
Protein type: Cytoskeletal
UniProt: Q9HC35
